Pathway: NAD(+) biosynthesis
Organism: Borreliella burgdorferi (strain ATCC 35210 / DSM 4680 / CIP 102532 / B31) (Borrelia burgdorferi)

Class: Cofactor biosynthesis

Sub-pathway: deamido-NAD(+) from nicotinate D-ribonucleotide
Step 1 of 1: Probable nicotinate-nucleotide adenylyltransferase, gene nadD (BB_0782), UniProt O51723, EC 2.7.7.18
  nicotinate beta-D-ribonucleotide + ATP + H(+) = deamido-NAD(+) + diphosphate [RHEA:22860]
  Function: Catalyzes the reversible adenylation of nicotinate mononucleotide (NaMN) to nicotinic acid adenine dinucleotide (NaAD).
